# asparaginase

Organism: Arabidopsis thaliana

## Subunits
Isoaspartyl peptidase/L-asparaginase 1 (At5g08100, UniProt P50287), 4 copies, EC 3.4.19.5. Acts in asparagine catabolism but also in the final steps of protein and degradation via hydrolysis of a range of isoaspartyl dipeptides. The affinity for Asn and at least 4 isoaspartyl dipeptides (L-beta-Asp-Ala, L-beta-Asp-Gly, L-beta-Asp-Leu, L-beta-Asp-Phe) is quite low, KM being greater than 4.0 mM. The enzyme is inactive on alpha-aspartyl dipeptides.
Probable isoaspartyl peptidase/L-asparaginase 2 (At3g16150, UniProt Q8GXG1), EC 3.4.19.5. Acts in asparagine catabolism and also in the final steps of protein degradation via hydrolysis of a range of isoaspartyl dipeptides.

## Reactions catalysed
L-Asparagine + Water => L-Aspartic acid + Ammonium